# 2-aminophenol/2-amino-5-chlorophenol 1,6-dioxygenase subunit beta
KEGG ortholog K15059
Symbol: amnB
EC: 1.13.11.74, 1.13.11.76

Reactions catalysed
  2-Aminophenol + Oxygen <=> 2-Aminomuconate semialdehyde (R05405)

Pathways
  Aminobenzoate degradation (map00627)
  Microbial metabolism in diverse environments (map01120)

Functional classification
  Enzymes > 1. Oxidoreductases > 1.13  Acting on single donors with incorporation of molecular oxygen (oxygenases) > 1.13.11  With incorporation of two atoms of oxygen > 1.13.11.74  2-aminophenol 1,6-dioxygenase
  Enzymes > 1. Oxidoreductases > 1.13  Acting on single donors with incorporation of molecular oxygen (oxygenases) > 1.13.11  With incorporation of two atoms of oxygen > 1.13.11.76  2-amino-5-chlorophenol 1,6-dioxygenase

Cross-references
  GO: 0018573

References
  Takenaka S et al. Novel genes encoding 2-aminophenol 1,6-dioxygenase from Pseudomonas species AP-3 growing on 2-aminophenol and catalytic properties of the purified enzyme. J Biol Chem 272:14727-32 (1997) PMID:9169437
  Takenaka S et al. Complete nucleotide sequence and functional analysis of the genes for 2-aminophenol metabolism from Pseudomonas sp. AP-3. Arch Microbiol 174:265-72 (2000) doi:10.1007/s002030000203
